kmt5b (ZFIN:ZDB-GENE-041114-22)
GO-CAM causal activity model. Organism: Danio rerio.

Annotated activities:
- kmt5b has histone H4K20 methyltransferase activity [genetic interaction: PMID 22398447]
- kmt5b acts causally upstream of or within regulation of multicellular organism growth [genetic interaction: PMID 22398447]